tmem237b (ZFIN:ZDB-GENE-040912-63)
Organism: Danio rerio
Type: Gene Ontology causal activity model

Annotated activities:
- tmem237b has no recorded molecular function [no data found: GO_REF:0000015]
- tmem237b acts causally upstream of or within convergent extension involved in gastrulation [genetic interaction: PMID 22152675]